ARHGEF7 (Homo sapiens): relations recorded in PhosphoSitePlus

ARHGEF7 has its phosphorylation controlled by PRKCG [PMID 15302935, 16674116, 17494752, 17870612, 18212344, 18220336 and 53 more]; SRC [PMID 16892055, 17093062, 20375009, 34582006].